UMP biosynthesis via salvage pathway in Yersinia pseudotuberculosis serotype O:1b (strain IP 31758)

Class: Pyrimidine metabolism

Sub-pathway: UMP from uracil
Step 1 of 1: Uracil phosphoribosyltransferase, gene upp (YpsIP31758_1235), UniProt A7FG38, EC 2.4.2.9
  UMP + diphosphate = 5-phospho-alpha-D-ribose 1-diphosphate + uracil [RHEA:13017]
  Cofactors: Mg(2+)
  Regulation: Allosterically activated by GTP.
  Evidence for the pathway: by sequence model

Sub-pathway: UMP from uridine
Step 1 of 1: Uridine kinase, gene udk (YpsIP31758_2453), UniProt A7FJJ4, EC 2.7.1.48
  uridine + ATP = UMP + ADP + H(+) [RHEA:16825]
  cytidine + ATP = CMP + ADP + H(+) [RHEA:24674]
  Location: Cytoplasm
  Evidence for the pathway: by sequence model
